# Arylamine N-acetyltransferase 2 (gene NAT2, UniProt A4Z6Y1, HMDBP09134, locus 8p22)

Organism: Homo sapiens
Type: enzyme
General function: Involved in acetyltransferase activity
Domains: Acetyltransf_2 (PF00797)

## Reactions
Acetyl-CoA+an arylamine = Coenzyme A+an N-acetylarylamine (experimental data)
Paraxanthine = 5-Acetylamino-6-formylamino-3-methyluracil (experimental data; R07940)
reaction R08036 (experimental data)
reaction R08248 (experimental data)
reaction R08250 (experimental data)

## Associated metabolites
Aniline; 3-Aminosalicylic acid

## Gene Ontology
Function: catalytic activity; transferase activity; transferase activity, transferring acyl groups; transferase activity, transferring acyl groups other than amino-acyl groups; acyltransferase activity; acetyltransferase activity
Process: metabolic process